Reaction: S-adenosyl-L-homocysteine + (R)-laudanosoline = S-adenosyl-L-methionine + (R)-norlaudanosoline
Mass and charge balanced.

The same reaction in each source database:
- MetaCyc: S-adenosyl-L-methionine + (R)-norlaudanosoline => S-adenosyl-L-homocysteine + (R)-laudanosoline + H+
- ModelSEED: S-Adenosyl-L-methionine + (R)-Norlaudanosoline = S-Adenosyl-homocysteine + H+ + (R)-N-methylnorlaudanosoline

Names: amine N-methyltransferase
EC numbers: 2.1.1.49 (amine N-methyltransferase)
Source identifiers: MetaCyc RXN-19910, ModelSEED rxn46846
MetaNetX MNXR187110
